Organism: Bacillus subtilis subsp. subtilis str. 168
Source: Abasy Atlas
Method: natural decomposition of the regulatory network into locally independent modules

Genes:
- azr
- liaF: LiaR negative effector LiaF
- liaG: protein LiaG
- liaH: lia operon expression modulator LiaH
- liaI: protein LiaI
- liaR: transcriptional regulatory protein LiaR
- liaS: sensor histidine kinase
- ydhE: UDP-glucosyltransferase YdhE
- yhcY: sensor histidine kinase
- yhcZ: transcriptional regulator

Regulatory module: Module M87: phosphorelay signal transduction system
Enriched processes: phosphorelay signal transduction system (GO:0000160, q = 7.0e-03); antibiotic metabolic process (GO:0016999, q = 2.1e-02)
